Organism: Homo sapiens

Regulation collected from pathway and interaction resources:
- AR (Androgen receptor) regulates transcription of [this gene product] [HTRIdb; PMID 20610535]
- E2F4 (Transcription factor E2F4) regulates transcription of [this gene product] [HTRIdb; PMID 17531812]
- FOXP3 (Forkhead box protein P3) regulates transcription of [this gene product] [HTRIdb; PMID 20554955]
- TWIST1 (Twist-related protein 1) induces transcription of [this gene product] [TRRUST, DoRothEA confidence D; PMID 18033314]
- Binding partners, no direction known: ABL1 [DOMINO, SPIKE; PMID 17474147]; [this gene product] [DIP, HINT, IntAct; PMID 26302298]; FYN [DOMINO, SPIKE; PMID 17474147]

Intercellular roles and location: intracellular

Target: DNM3
Identifier: Q9UQ16
Protein name: Dynamin-3